Model showing the cooperative function of LMO7 and Rho in the activation of MRTFs
LMO7 Mediates Cell-Specific Activation of the Rho-Myocardin-Related Transcription Factor-Serum Response Factor Pathway and Plays an Important Role in Breast Cancer Cell Migration . Qiande Hu, et al. Mol Cell Biol. 2011 Aug;31(16):3223-3240. PMC3147800, F9

Model showing the cooperative function of LMO7 and Rho in the activation of MRTFs. The cell-specific expression of LMO7 potentiates the Rho-dependent activation of MRTFs by relieving actin-mediated inhibition. We propose a stepwise model for the activation of MRTFs. Rho is required at an initial rate-limiting step to convert inactive MRTF into a partially activated form, represented by the loss of a G-actin molecule from the RPEL domains. This step is insensitive to a reduced G-actin/F-actin ratio. After this initial step, Rho and LMO7 can synergistically reduce the G-actin/F-actin ratio to facilitate the complete activation of the partially activated MRTF. Whereas a reduced G-actin/F-actin ratio alone is insufficient to drive the initial activation step, it may play a role in conjunction with a Rho-dependent activity in promoting the initial step. See the text for details.

Possible Homo sapiens genes, matched automatically to the figure's text: LPA, RHO, LMO7
